estradiol-3,4-quinone
Mus musculus, Comparative Toxicogenomics Database, MeSH C500988

Estradiol-3,4-quinone results in increased mutagenesis of gene:
- Hras (PMID 17261777)
